MNXR199358: reaction in the MetaNetX namespace

Reaction: aldehydo-N-glycolylneuraminate (MNXM1559518) + H(+) (MNXM1) = N-glycoloyl-beta-neuraminic acid (MNXM738463)
Mass and charge balanced.
Compounds:
- aldehydo-N-glycolylneuraminate (MNXM1559518; metacycM:CPD-24744), C11H18NO10, charge -1, SMILES O=C(CO)N[C@@H]([C@@H](O)[C@H](O)[C@H](O)CO)[C@@H](O)CC(=O)C(=O)[O-]
- H(+) (MNXM1; mnx:PROTON), H, charge 1, SMILES [H+]
- N-glycoloyl-beta-neuraminic acid (MNXM738463; chebi:62084), C11H19NO10, charge 0, SMILES O=C(CO)N[C@H]1[C@H]([C@H](O)[C@H](O)CO)O[C@](O)(C(=O)O)C[C@@H]1O

The same reaction in each source database:
- MetaCyc RXN-22512: aldehydo-N-glycolylneuraminate <=> N-glycolyl-beta-neuraminate
